Caption: E/I imbalance in hippocampal–prefrontal circuits. This schematic depicts how an imbalance between excitation (red) and inhibition (blue) in interconnected hippocampal and prefrontal cortical networks can lead to cognitive dysfunction in ME/CFS. In healthy circuits (left side of figure), excitatory neurons (pyramidal cells) and inhibitory interneurons (e.g., parvalbumin-positive cells) maintain balanced activity, producing coordinated oscillations that support working memory, attention, and learning. Microglia (purple) and astrocytes (green) contribute to this balance by regulating synapse number and neurotransmitter levels. In ME/CFS (right side of figure), chronic neuroinflammation and glial activation shift this balance: there may be excessive synaptic pruning or loss of inhibitory interneurons (fewer blue neurons and synapses shown), along with microglia-derived factors (like BDNF and cytokines) that enhance neuronal excitability (depicted by more intense red neuron firing). Additionally, downregulation of the KCC2 chloride exporter in neurons (in response to inflammation) can make GABAergic transmission less inhibitory, further tipping towards hyperexcitation. The result is network hyperexcitability and desynchronization – illustrated by erratic firing and impaired gamma oscillations in the hippocampus-prefrontal pathway. Functionally, this manifests as deficits in memory formation (hippocampal function) and reduced attentional control (prefrontal function), consistent with the clinical “brain fog” in ME/CFS
Paper: Neurovascular and synaptic milieu of brain-resident cells in cognitive dysfunction of myalgic encephalomyelitis/chronic fatigue syndrome. Huimin Xu, et al. J Transl Med. 2026;24(NA). PMC13238143, F2
Pathway figure: E/I imbalance in hippocampal–prefrontal circuits
